Type: synthetic organic

Targets:
-  (pIC50 8.1; plasmodium falciparum w2; [3H]-hypoxanthine incorporation; PMID 33085774)
-  (pIC50 8.2; plasmodium falciparum 3d7; [3H]-hypoxanthine incorporation; PMID 33085774)
-  (pIC50 8.3; plasmodium falciparum v1/s; [3H]-hypoxanthine incorporation; PMID 33085774)
-  (pIC50 8.3; plasmodium falciparum fcr3; [3H]-hypoxanthine incorporation; PMID 33085774)
-  (pIC50 8.2; plasmodium falciparum dd2; [3H]-hypoxanthine incorporation; PMID 33085774)
-  (pIC50 8.3; plasmodium falciparum k1; [3H]-hypoxanthine incorporation; PMID 33085774)
-  (pIC50 8.5; plasmodium falciparum 7g8; [3H]-hypoxanthine incorporation; PMID 33085774)

Ligand: compound 2 [PMID: 33085774]